Curated chemical-gene interactions, Comparative Toxicogenomics Database
Organism: Rattus norvegicus

The compound results in decreased expression of mRNA:
- Sod2, Tph1 (PMID 32243540)

The compound results in increased expression of mRNA:
- Kmo (PMID 32243540)

Compound: 5-Methoxytryptamine (MeSH D008735)
